Organism: Homo sapiens

Complexes listed under this subunit:
- [this subunit] x2 [PDB; PDB:7qrx]

Subunit: TRIM71